Organism: Mus musculus
Source: iPTMnet
Note: the organism is that of the substrates

Substrates (phosphorylation sites) (1):
- Stat1 (signal transducer and activator of transcription 1): Y701 (UniProt); PMID 19088846

Enzyme: JAK1
